Pathway figure: Deciphering the role of Nuclear FactorKB in cellular senescence
Paper: Deciphering the role of Nuclear Factor-κB in cellular senescence. Simon Vaughan, et al. Aging (Albany NY). 2011 Oct;3(10):913-919. PMC3229968, Figure 3
Automatic matches of the figure's words to Homo sapiens gene names (unchecked): SIRT1, TSC2, TSC1, PTEN, PDK1, RHEB, MTOR

Caption: Sustained insulin/IGF signalling promotes NF-κB signalling by activation of PI-3K/AKT pathway whereas caloric restriction (CR) reduces NF-κB signalling by dampening PI-3K/AKT and increasing expression of SIRT1. The PI3K/AKT and NF-κB pathways are also reportedly linked via RIP1.
